The Cytochrome c Oxidase COX15 Assembly Protein (COX15) Family (TC 8.A.174)

Transporter Classification Database family. Class 8: Accessory Factors Involved in Transport; subclass 8.A: Auxiliary transport proteins.

The Cytochrome c Oxidase COX15 Assembly Protein (COX15) Family The human Cox15 protein is 410 aas long with 7 or 8 TMSs in a 1 + 2 + 2 + 2 or 3 TMS arrangement. It is involved in step 1 of the subpathway that synthesizes heme A from heme O. This subpathway is part of the pathway for heme A biosynthesis, which is itself part of Porphyrin-containing compound metabolism pathway. The cytochrome c-oxidase (COX) enzyme, mitochondrial complex IV (MT-C4D), is a transmembrane protein complex found in mitochondria. COX deficiency is one of the most frequent causes of electron transport chain defects in humans. High energy demand organs and tissues are affected in patients with mutations in the COX15 gene, with variable phenotypic expressiveness. Galvão de Oliveira et al. 2021 described a male newborn with hypertrophic cardiomyopathy and serumn and cerebrospinal fluid hyperlacticaemia, whose exome sequencing revealed two variants in a compound heterozygous state: c.232G > A; p.(Gly78Arg), classified as likely pathogenic, and c.452C > G; p.(Ser151Ter), as pathogenic.